Reaction: heat [side 1] = heat [side 2]
Mass and charge balanced. Transport between compartments.

The same reaction in each source database:
- ModelSEED: deltaH [outside] = deltaH [inside]

Names: TRANS-RXNAVI-26758.ce

Source identifiers: ModelSEED rxn29781
MetaNetX MNXR179001
